Genetics of equine bleeding disorders
Genetics of equine bleeding disorders. Anna R. Dahlgren, et al. Equine Vet J. ;53(1):30-37. PMC7704864, F1

Schematic of coagulation factor signaling pathway affected by prekallikrein deficiency and haemophilia A. Red ovals indicate the step in the pathway where each disease affects coagulation signaling. Grey arrows indicate thrombin positive feedback.
